Pathway: IMP biosynthesis via de novo pathway
Organism: Mycobacterium tuberculosis (strain CDC 1551 / Oshkosh)

Class: Purine metabolism

Sub-pathway: N(1)-(5-phospho-D-ribosyl)glycinamide from 5-phospho-alpha-D-ribose 1-diphosphate
Step 1 of 2: Amidophosphoribosyltransferase, gene purF (MT0829), UniProt P9WHQ6, EC 2.4.2.14
  5-phospho-beta-D-ribosylamine + L-glutamate + diphosphate = 5-phospho-alpha-D-ribose 1-diphosphate + L-glutamine + H2O [RHEA:14905]
  Cofactors: Mg(2+), [4Fe-4S] cluster
  Function: Catalyzes the formation of phosphoribosylamine from phosphoribosylpyrophosphate (PRPP) and glutamine.
  Evidence for the pathway: by sequence model
Step 2 of 2: Phosphoribosylamine--glycine ligase, gene purD (MT0796), UniProt P9WHM8, EC 6.3.4.13
  5-phospho-beta-D-ribosylamine + glycine + ATP = N(1)-(5-phospho-beta-D-ribosyl)glycinamide + ADP + phosphate + H(+) [RHEA:17453]
  Cofactors: Mg(2+), Mn(2+)
  Evidence for the pathway: by sequence model

Sub-pathway: N(2)-formyl-N(1)-(5-phospho-D-ribosyl)glycinamide from N(1)-(5-phospho-D-ribosyl)glycinamide (10-formyl THF route)
Step 1 of 1: Phosphoribosylglycinamide formyltransferase, gene purN (MT0983), UniProt P9WHM4, EC 2.1.2.2
  N(1)-(5-phospho-beta-D-ribosyl)glycinamide + (6R)-10-formyltetrahydrofolate = N(2)-formyl-N(1)-(5-phospho-beta-D-ribosyl)glycinamide + (6S)-5,6,7,8-tetrahydrofolate + H(+) [RHEA:15053]
  Evidence for the pathway: by sequence model

Sub-pathway: 5-amino-1-(5-phospho-D-ribosyl)imidazole from N(2)-formyl-N(1)-(5-phospho-D-ribosyl)glycinamide
Step 1 of 2: Phosphoribosylformylglycinamidine synthase subunit PurL, gene purL (MT0823), UniProt P9WHL6, EC 6.3.5.3
  N(2)-formyl-N(1)-(5-phospho-beta-D-ribosyl)glycinamide + L-glutamine + ATP + H2O = 2-formamido-N(1)-(5-O-phospho-beta-D-ribosyl)acetamidine + L-glutamate + ADP + phosphate + H(+) [RHEA:17129]
  Location: Cytoplasm
  Function: Part of the phosphoribosylformylglycinamidine synthase complex involved in the purines biosynthetic pathway. Catalyzes the ATP-dependent conversion of formylglycinamide ribonucleotide (FGAR) and glutamine to yield formylglycinamidine ribonucleotide (FGAM) and glutamate. The FGAM synthase complex is composed of three subunits. PurQ produces an ammonia molecule by converting glutamine to glutamate. PurL transfers the ammonia molecule to FGAR to form FGAM in an ATP-dependent manner. PurS interacts with PurQ and PurL and is thought to assist in the transfer of the ammonia molecule from PurQ to PurL.
  Evidence for the pathway: by sequence model
Step 1 of 2: Phosphoribosylformylglycinamidine synthase subunit PurQ, gene purQ (MT0813), UniProt P9WHL4, EC 6.3.5.3, 3.5.1.2
  N(2)-formyl-N(1)-(5-phospho-beta-D-ribosyl)glycinamide + L-glutamine + ATP + H2O = 2-formamido-N(1)-(5-O-phospho-beta-D-ribosyl)acetamidine + L-glutamate + ADP + phosphate + H(+) [RHEA:17129]
  L-glutamine + H2O = L-glutamate + NH4(+) [RHEA:15889]
  Location: Cytoplasm
  Evidence for the pathway: by sequence model

Sub-pathway: 5-amino-1-(5-phospho-D-ribosyl)imidazole-4-carboxylate from 5-amino-1-(5-phospho-D-ribosyl)imidazole (N5-CAIR route)
Step 1 of 2: N5-carboxyaminoimidazole ribonucleotide synthase, gene purK (MT3376), UniProt P9WHL8, EC 6.3.4.18
  5-amino-1-(5-phospho-beta-D-ribosyl)imidazole + hydrogencarbonate + ATP = 5-carboxyamino-1-(5-phospho-D-ribosyl)imidazole + ADP + phosphate + 2 H(+) [RHEA:19317]
  Evidence for the pathway: by sequence model
Step 2 of 2: N5-carboxyaminoimidazole ribonucleotide mutase, gene purE (MT3375), UniProt P9WHM0, EC 5.4.99.18
  5-carboxyamino-1-(5-phospho-D-ribosyl)imidazole + H(+) = 5-amino-1-(5-phospho-D-ribosyl)imidazole-4-carboxylate [RHEA:13193]
  Function: Catalyzes the conversion of N5-carboxyaminoimidazole ribonucleotide (N5-CAIR) to 4-carboxy-5-aminoimidazole ribonucleotide (CAIR).
  Evidence for the pathway: by sequence model

Sub-pathway: 5-amino-1-(5-phospho-D-ribosyl)imidazole-4-carboxamide from 5-amino-1-(5-phospho-D-ribosyl)imidazole-4-carboxylate
Step 1 of 2: Phosphoribosylaminoimidazole-succinocarboxamide synthase, gene purC (MT0804), UniProt P9WHN0, EC 6.3.2.6
  5-amino-1-(5-phospho-D-ribosyl)imidazole-4-carboxylate + L-aspartate + ATP = (2S)-2-[5-amino-1-(5-phospho-beta-D-ribosyl)imidazole-4-carboxamido]succinate + ADP + phosphate + 2 H(+) [RHEA:22628]

Sub-pathway: 5-formamido-1-(5-phospho-D-ribosyl)imidazole-4-carboxamide from 5-amino-1-(5-phospho-D-ribosyl)imidazole-4-carboxamide (10-formyl THF route)
Step 1 of 1: Bifunctional purine biosynthesis protein PurH, gene purH (MT0984), UniProt P9WHM6, EC 2.1.2.3, 3.5.4.10
  (6R)-10-formyltetrahydrofolate + 5-amino-1-(5-phospho-beta-D-ribosyl)imidazole-4-carboxamide = 5-formamido-1-(5-phospho-D-ribosyl)imidazole-4-carboxamide + (6S)-5,6,7,8-tetrahydrofolate [RHEA:22192]
  IMP + H2O = 5-formamido-1-(5-phospho-D-ribosyl)imidazole-4-carboxamide [RHEA:18445]
  Evidence for the pathway: by sequence model

Sub-pathway: IMP from 5-formamido-1-(5-phospho-D-ribosyl)imidazole-4-carboxamide
Step 1 of 1: Bifunctional purine biosynthesis protein PurH, gene purH (MT0984), UniProt P9WHM6, EC 2.1.2.3, 3.5.4.10
  (6R)-10-formyltetrahydrofolate + 5-amino-1-(5-phospho-beta-D-ribosyl)imidazole-4-carboxamide = 5-formamido-1-(5-phospho-D-ribosyl)imidazole-4-carboxamide + (6S)-5,6,7,8-tetrahydrofolate [RHEA:22192]
  IMP + H2O = 5-formamido-1-(5-phospho-D-ribosyl)imidazole-4-carboxamide [RHEA:18445]
  Evidence for the pathway: by sequence model

Sub-pathway: formate from 10-formyl-5,6,7,8-tetrahydrofolate
Step 1 of 1: Formyltetrahydrofolate deformylase, gene purU (MT3041), UniProt P9WHM2, EC 3.5.1.10
  (6R)-10-formyltetrahydrofolate + H2O = (6S)-5,6,7,8-tetrahydrofolate + formate + H(+) [RHEA:19833]
  Function: Catalyzes the hydrolysis of 10-formyltetrahydrofolate (formyl-FH4) to formate and tetrahydrofolate (FH4).
  Evidence for the pathway: by sequence model
